TGF_beta_Receptor

Organism: Homo sapiens
Source: NetPath (Pathway Commons 12)

Steps (the source gives no order; links and order are inferred where one step's product is used by another), forming a cycle whose starting point here is arbitrary:

Step 1. Transport
Moves between compartments (not named in the source): SMAD3
PMID: 12191474
Next: step 2, step 3, step 4, step 5, step 6, step 7, step 8, step 9

Step 2. Transport
Moves between compartments (not named in the source): SMAD3
PMID: 10846168
Next: step 1

Step 3. Transport
Moves between compartments (not named in the source): SMAD3
PMID: 15623506, 17591695, 18568018, 19768112, 12191474
Next: step 1

Step 4. Ubiquitination
SMAD3 => SMAD3 {ubiquitinated lysine} [cytoplasm]
Enzyme or catalyst: BTRC:RBX1:CUL1:SKP1 [cytoplasm]
Where:
  BTRC:RBX1:CUL1:SKP1 = complex of BTRC, RBX1, CUL1, SKP1
PMID: 11359933

Step 5. Phosphorylation
SMAD3 => SMAD3 {phosphorylated} [cytoplasm]
Enzyme or catalyst: PDK1
PMID: 17327236

Step 6. Phosphorylation
SMAD3 => SMAD3 {O-phospho-L-serine at 208, REPLACED http://pathwaycommons.org/pc12/ModificationFeature_fcbec66a95f9082d5504d47586549b04 at 213} [cytoplasm]
Enzyme or catalyst: MAPK14
PMID: 14512875

Step 7. Ubiquitination
SMAD3 => SMAD3 {ubiquitinated lysine} [cytoplasm]
Enzyme or catalyst: PJA1
PMID: 16247473

Step 8. Phosphorylation
SMAD3 => SMAD3 {phosphorylated} [cytoplasm]
Enzyme or catalyst: MAPK8
PMID: 10601313

Step 9. Phosphorylation
SMAD3 => SMAD3 {phosphorylated} [cytoplasm]
Enzyme or catalyst: TGFBR1
PMID: 14512875, 12145287

Step 10. Transport
Moves between compartments (not named in the source): SMAD2
PMID: 11074002, 12191474
Next: step 11, step 12, step 13, step 14

Step 11. Transport
Moves between compartments (not named in the source): SMAD2
PMID: 15623506, 10934479, 18568018, 12191474
Next: step 10

Step 12. Phosphorylation
SMAD2 => SMAD2 {O-phospho-L-serine at 465, O-phospho-L-serine at 467} [cytoplasm]
Enzyme or catalyst: TGFBR1
PMID: 14512875, 9346908, 12145287, 9346966

Step 13. Phosphorylation
SMAD2 => SMAD2 {phosphorylated} [cytoplasm]

Step 14. Ubiquitination
SMAD2 => SMAD2 {ubiquitinated lysine} [cytoplasm]
Enzyme or catalyst: UBE2D2:UBE2D3 [cytoplasm]
Where:
  UBE2D2:UBE2D3 = complex of UBE2D2, UBE2D3
PMID: 10587642

Step 15. Transport
Moves between compartments (not named in the source): SMAD4
PMID: 11074002, 12191474
Next: step 16, step 17, step 18

Step 16. Transport
Moves between compartments (not named in the source): SMAD4
PMID: 11074002, 18568018, 12191474
Next: step 15

Step 17. Ubiquitination
SMAD4 => SMAD4 {ubiquitinated lysine} [cytoplasm]
Enzyme or catalyst: COPS5
PMID: 11818334

Step 18. Phosphorylation
SMAD4 => SMAD4 {phosphorylated} [cytoplasm]
Enzyme or catalyst: PDK1
PMID: 17327236

Step 19. Transport
Moves between compartments (not named in the source): E2F4
PMID: 11158323
Next: step 20

Step 20. Transport
Moves between compartments (not named in the source): E2F4
PMID: 9144196
Next: step 19

Step 21. Transport
Moves between compartments (not named in the source): RBL2
PMID: 11756542
Next: step 22

Step 22. Transport
Moves between compartments (not named in the source): RBL2
PMID: 11756542
Next: step 21

Step 23. Transport
Moves between compartments (not named in the source): ROCK1
PMID: 14657354
Next: step 24

Step 24. Phosphorylation
CDC25A => CDC25A {phosphorylated} [Nucleus]
Enzyme or catalyst: ROCK1
PMID: 14657354

Step 25. Transport
Moves between compartments (not named in the source): RB1
PMID: 15040009
Next: step 26, step 27

Step 26. Phosphorylation
RB1 => RB1 {phosphorylated} [Nucleus]
Enzyme or catalyst: CCND1:CDK4:CDK6 [Nucleus]
Where:
  CCND1:CDK4:CDK6 = complex of CCND1, CDK4, CDK6
PMID: 9380698

Step 27. Phosphorylation
RB1 => RB1 {phosphorylated} [Nucleus]
Enzyme or catalyst: CCND1:CDK2 [Nucleus]
Where:
  CCND1:CDK2 = complex of CCND1, CDK2
PMID: 15355984

Step 28. Transport
Moves between compartments (not named in the source): MAPK14
PMID: 16831683
Next: step 29

Step 29. Phosphorylation
ATF2 => ATF2 {O-phospho-L-threonine at 71, O-phospho-L-serine at 90, O-phospho-L-threonine at 69} [Nucleus]
Enzyme or catalyst: MAPK14
PMID: 11566021, 10085140, 11259586

Step 30. Binding
Participants: SMAD4, SKIL
PMID: 10531062

Step 31. Binding
Participants: SMAD3, SKIL
PMID: 12764135, 17469184, 10531062, 11691834

Step 32. Binding
Participants: SKIL, SMAD2
PMID: 12764135, 10531062, 11691834

Step 33. Binding
Participants: FOXG1, FOXH1
PMID: 10938097

Step 34. Transport
SMAD2:SMAD3 [cytoplasm] => SMAD3:SMAD2 [Nucleus]
Where:
  SMAD2:SMAD3 = complex of SMAD2, SMAD3
  SMAD3:SMAD2 = complex of SMAD3, SMAD2
PMID: 12760775

Step 35. Transport
SMAD3:SMAD2 [Nucleus] => SMAD2:SMAD3 [cytoplasm]
PMID: 12191474

Step 36. Transport
E2F4:RBL1 [cytoplasm] => RBL1:E2F4 [Nucleus]
Where:
  E2F4:RBL1 = complex of E2F4, RBL1
  RBL1:E2F4 = complex of RBL1, E2F4
PMID: 9144196

Step 37. Transport
BTRC:SKP1:RBX1:CUL1:SMAD3 [Nucleus] => BTRC:RBX1:SMAD3:CUL1:SKP1 [cytoplasm]
Where:
  BTRC:SKP1:RBX1:CUL1:SMAD3 = complex of BTRC, SKP1, RBX1, CUL1, SMAD3
  BTRC:RBX1:SMAD3:CUL1:SKP1 = complex of BTRC, RBX1, SMAD3, CUL1, SKP1
PMID: 11359933

Step 38. Binding
Participants: AXIN2, SMAD3
PMID: 11438668

Step 39. Binding
Participants: DDX5, SMAD3
PMID: 15464984

Step 40. Transport
RBL2:E2F5 [cytoplasm] => E2F5:RBL2 [Nucleus]
Where:
  RBL2:E2F5 = complex of RBL2, E2F5
  E2F5:RBL2 = complex of E2F5, RBL2
PMID: 9144196

Step 41. Transport
E2F4:RBL2 [cytoplasm] => RBL2:E2F4 [Nucleus]
Where:
  E2F4:RBL2 = complex of E2F4, RBL2
  RBL2:E2F4 = complex of RBL2, E2F4
PMID: 9144196

Step 42. Transport
E2F4:TFDP2 [cytoplasm] => E2F4:TFDP2 [Nucleus]
Where:
  E2F4:TFDP2 = complex of E2F4, TFDP2
PMID: 9144196

Step 43. Binding
Participants: HDAC1:SMAD4:TGIF1 [Nucleus], SMAD2
Where:
  HDAC1:SMAD4:TGIF1 = complex of HDAC1, SMAD4, TGIF1
PMID: 10199400

Step 44. Binding
Participants: E2F4:RBL1:TFDP1:SMAD3:E2F5 [cytoplasm], SMAD4
Where:
  E2F4:RBL1:TFDP1:SMAD3:E2F5 = complex of E2F4, RBL1, TFDP1, SMAD3, E2F5
PMID: 12150994

Step 45. Binding
Participants: RBL1, SMAD3
PMID: 12150994

Step 46. Binding
Participants: FOSB, JUND
PMID: 10942775

Step 47. Binding
Participants: SP1, ETS1
PMID: 15001984

Step 48. Binding
Participants: ETS1, SMAD3
PMID: 15001984

Step 49. Transport
SMAD7:SMURF2 [Nucleus] => SMURF2:SMAD7 [cytoplasm]
Where:
  SMAD7:SMURF2 = complex of SMAD7, SMURF2
  SMURF2:SMAD7 = complex of SMURF2, SMAD7
PMID: 11163210

Step 50. Binding
Participants: FOXO3A, SMAD3
PMID: 15084259

Step 51. Transport
SMAD7:SMURF1 [Nucleus] => SMAD7:SMURF1 [cytoplasm]
Where:
  SMAD7:SMURF1 = complex of SMAD7, SMURF1
PMID: 11278251, 12519765

Step 52. Transport
SMAD2:SMAD4 [cytoplasm] => SMAD4:SMAD2 [Nucleus]
Where:
  SMAD2:SMAD4 = complex of SMAD2, SMAD4
  SMAD4:SMAD2 = complex of SMAD4, SMAD2
PMID: 9346966

Step 53. Transport
SMAD3:SMAD2:SMAD4 [cytoplasm] => SMAD4:SMAD3:SMAD2 [Nucleus]
Where:
  SMAD3:SMAD2:SMAD4 = complex of SMAD3, SMAD2, SMAD4
  SMAD4:SMAD3:SMAD2 = complex of SMAD4, SMAD3, SMAD2
PMID: 9311995

Step 54. Binding
Participants: TGFBR2, EIF3I
PMID: 7566156

Step 55. Binding
Participants: E2F4:TFDP1 [Nucleus], RBL2
Where:
  E2F4:TFDP1 = complex of E2F4, TFDP1
PMID: 8657117

Step 56. Binding
Participants: SMAD3, HGS
PMID: 11094085

Step 57. Binding
Participants: SMAD4, RBL1:E2F5:SMAD3:TFDP1:E2F4 [Nucleus]
Where:
  RBL1:E2F5:SMAD3:TFDP1:E2F4 = complex of RBL1, E2F5, SMAD3, TFDP1, E2F4
PMID: 12150994

Step 58. Binding
Participants: PIK3R1, TGFBR2
PMID: 9435577, 15657037

Step 59. Binding
Participants: RBL1, CCNE1:CDK2 [Nucleus]
Where:
  CCNE1:CDK2 = complex of CCNE1, CDK2
PMID: 8643455

Step 60. Binding
Participants: RBL1, E2F4:TFDP1 [Nucleus]
PMID: 7958925

Step 61. Binding
Participants: RBL1, E2F4
PMID: 8643455

Step 62. Binding
Participants: ESR1, SMAD4
PMID: 11555647

Step 63. Binding
Participants: ESR1, SMAD3
PMID: 11555647

Step 64. Binding
Participants: ESR1, SMAD2
PMID: 11555647

Step 65. Binding
Participants: TGFBR1, PIK3R1
PMID: 9435577, 15657037

Step 66. Binding
Participants: KPNB1, SMAD3
PMID: 11294908, 10846168

Step 67. Binding
Participants: NFYA:NFYC [Nucleus], NFYB
Where:
  NFYA:NFYC = complex of NFYA, NFYC
PMID: 8754798

Step 68. Binding
Participants: NFYA, NFYC
PMID: 8754798

Step 69. Binding
Participants: FOXH1, SMAD3
PMID: 9858566

Step 70. Binding
Participants: PML, TGIF1
PMID: 18511908

Step 71. Binding
Participants: SNX6, SNX4
PMID: 11279102

Step 72. Binding
Participants: SNX6, SNX2
PMID: 11279102

Step 73. Binding
Participants: SNX6, SNX1
PMID: 11279102

Step 74. Binding
Participants: ATF3, SMAD3
PMID: 12718878

Step 75. Binding
Participants: CCNE1, CDK2
PMID: 12144826

Step 76. Binding
Participants: CDKN1A, CDK2
PMID: 7777546, 12144826

Step 77. Binding
Participants: VDR, SMAD3
PMID: 10037600

Step 78. Binding
Participants: BTRC, SMAD4
PMID: 14988407

Step 79. Binding
Participants: BRCA1, SMAD3
PMID: 19768112

Step 80. Binding
Participants: DYNC1I1, DYNLRB1
PMID: 12475967

Step 81. Binding
Participants: DYNLRB1, TGFBR2
PMID: 12475967

Step 82. Binding
Participants: DYNLRB1, SMAD2
PMID: 19711352, 17420258

Step 83. Binding
Participants: TRAP1, TGFBR2
PMID: 11278302

Step 84. Binding
Participants: IRF2BP1, TGIF1
PMID: 18511908

Step 85. Binding
Participants: TGFBR2, ENG
PMID: 9872992

Step 86. Binding
Participants: DYNLRB2, TGFBR2
PMID: 19711352

Step 87. Binding
Participants: TGFBR1, ENG
PMID: 12015308, 18974388

Step 88. Binding
Participants: TGFB2, TGFBR1
PMID: 7608141

Step 89. Binding
Participants: CTNNB1, TGFBR2
PMID: 12000714

Step 90. Binding
Participants: TGFBR3, TGFB3
PMID: 11382746

Step 91. Binding
Participants: TGFBR1:TGFBR2, SMURF1:SMAD7
Compartment: cytoplasm
Where:
  TGFBR1:TGFBR2 = complex of TGFBR1, TGFBR2
  SMURF1:SMAD7 = complex of SMURF1, SMAD7
PMID: 11278251

Step 92. Binding
Participants: TGFBR1, PIK3R2
PMID: 9435577

Step 93. Binding
Participants: TGFBR2, TGFB2
PMID: 12729750

Step 94. Binding
Participants: TGFBR2, ITGB1
PMID: 16859511

Step 95. Transport
Moves between compartments (not named in the source): DYNLRB1
PMID: 17420258

Step 96. Transport
Moves between compartments (not named in the source): IRF2BP1
PMID: 18511908

Step 97. Binding
Participants: SOX9, SMAD2
PMID: 15623506

Step 98. Binding
Participants: SOX9, SMAD3
PMID: 15623506

Step 99. Binding
Participants: CAV1, TGFBR1
PMID: 15661740, 11102446

Step 100. Transport
SMAD3:E2F5:TFDP1:RBL1:E2F4:SMAD4 [cytoplasm] => E2F5:E2F4:RBL1:TFDP1:SMAD4:SMAD3 [Nucleus]
Where:
  SMAD3:E2F5:TFDP1:RBL1:E2F4:SMAD4 = complex of SMAD3, E2F5, TFDP1, RBL1, E2F4, SMAD4
  E2F5:E2F4:RBL1:TFDP1:SMAD4:SMAD3 = complex of E2F5, E2F4, RBL1, TFDP1, SMAD4, SMAD3
PMID: 12150994

Step 101. Transport
RBL1:E2F5 [cytoplasm] => E2F5:RBL1 [Nucleus]
Where:
  RBL1:E2F5 = complex of RBL1, E2F5
  E2F5:RBL1 = complex of E2F5, RBL1
PMID: 9144196

Step 102. Binding
Participants: TGFBR2, ITGB3
PMID: 16859511

Step 103. Binding
Participants: TGFBR3:TGFB1:TGFBR2 [plasma membrane], TGFBR1
Where:
  TGFBR3:TGFB1:TGFBR2 = complex of TGFBR3, TGFB1, TGFBR2
PMID: 11323414

Step 104. Binding
Participants: TGFBR3, TGFBR2
PMID: 11323414

Step 105. Binding
Participants: SDC2, TGFBR3
PMID: 14976204

Step 106. Binding
Participants: SDC2, TGFB1
PMID: 14976204

Step 107. Binding
Participants: SPARC, TGFBR2
PMID: 15034927

Step 108. Binding
Participants: PIK3CA, CTNNB1
PMID: 16219695

Step 109. Binding
Participants: TRAP1, TGFBR1
PMID: 9545258, 11278302

Step 110. Binding
Participants: SMAD3:SMAD4, CREBBP
Where:
  SMAD3:SMAD4 = complex of SMAD3, SMAD4
PMID: 9679060

Step 111. Binding
Participants: SMAD2, TGFBR1
PMID: 9311995, 8980228, 9346908, 9346966

Step 112. Binding
Participants: STRAP, TGFBR2
PMID: 9856985, 10757800

Step 113. Binding
Participants: STRAP, TGFBR1
PMID: 9856985, 10757800

Step 114. Binding
Participants: TGFBR3, TGFB2
PMID: 8106553, 9557941, 11278442

Step 115. Binding
Participants: TGFBR3, TGFB1
PMID: 8106553, 11278442

Step 116. Binding
Participants: TGFBR1:TGFBR2, PPP2R1A
PMID: 11124802

Step 117. Binding
Participants: TGFBR, BCAR1
PMID: 18321991

Step 118. Binding
Participants: BTRC, SMAD3
PMID: 11359933

Step 119. Binding
Participants: SMAD2, HGS
PMID: 11094085

Step 120. Binding
Participants: TGFB1:TGFBR2 [plasma membrane], TGFBR1
Where:
  TGFB1:TGFBR2 = complex of TGFB1, TGFBR2
PMID: 1333888, 8047140, 8576253, 8246946, 11904140, 16289576, 8388127

Step 121. Binding
Participants: TGFB3, TGFBR2
PMID: 11850637, 12729750, 11382746

Step 122. Binding
Participants: CD44, TGFBR1
PMID: 12145287

Step 123. Binding
Participants: ARRB2, TGFBR3
PMID: 12958365

Step 124. Binding
Participants: SMAD7:LEF1, CTNNB1
Where:
  SMAD7:LEF1 = complex of SMAD7, LEF1
PMID: 15684397

Step 125. Binding
Participants: TCF4, SMAD7
PMID: 15684397

Step 126. Binding
Participants: LEF1, SMAD7
PMID: 15684397

Step 127. Binding
Participants: PPP1CC:PPP1R15A:SMAD7, TGFBR1
Where:
  PPP1CC:PPP1R15A:SMAD7 = complex of PPP1CC, PPP1R15A, SMAD7
PMID: 14718519

Step 128. Binding
Participants: SMAD7, PPP1R15A
PMID: 14718519

Step 129. Binding
Participants: PXN, PTK2
PMID: 12065577

Step 130. Binding
Participants: DYNLRB2, SMAD3
PMID: 19711352

Step 131. Binding
Participants: SHC1, SOS1
PMID: 17673906

Step 132. Binding
Participants: SHC1, GRB2
PMID: 17673906

Step 133. Binding
Participants: SHC1, TGFBR2
PMID: 17673906

Step 134. Binding
Participants: SHC1, TGFBR1
PMID: 17673906

Step 135. Binding
Participants: SIK1:SMAD7 [cytoplasm], TGFBR1
Where:
  SIK1:SMAD7 = complex of SIK1, SMAD7
PMID: 18725536

Step 136. Binding
Participants: BCAR1, SMAD3
PMID: 18321991

Step 137. Binding
Participants: MAP3K7, TRAF6
PMID: 18922473

Step 138. Binding
Participants: TRAF6, TGFBR2
PMID: 18922473

Step 139. Binding
Participants: TRAF6, TGFBR1
PMID: 18922473

Step 140. Binding
Participants: MAP3K7, MAP4K1
PMID: 10224067

Step 141. Binding
Participants: CCND1, CDK2
PMID: 10542199

Step 142. Binding
Participants: CDK2, RB1
PMID: 10542199

Step 143. Binding
Participants: CDC2 (CDK1), RB1
PMID: 10542199

Step 144. Binding
Participants: ING2, SKIL
PMID: 18334480

Step 145. Binding
Participants: SKIL:SMAD2 [Nucleus], ING2
Where:
  SKIL:SMAD2 = complex of SKIL, SMAD2
PMID: 18334480

Step 146. Binding
Participants: TRIM33, SMAD3
PMID: 16751102

Step 147. Binding
Participants: TRIM33, SMAD2
PMID: 16751102

Step 148. Binding
Participants: BCAR1, CRK
PMID: 12065577

Step 149. Binding
Participants: SMAD7, UCHL5
PMID: 16027725, 17052192

Step 150. Binding
Participants: PPP2CA, MAP3K7
PMID: 18299321

Step 151. Binding
Participants: NEDD4L, SMAD3
PMID: 15496141

Step 152. Binding
Participants: NEDD4L, SMAD2
PMID: 19917253, 15496141

Step 153. Binding
Participants: NEDD4L, SMAD7
PMID: 19917253, 15496141

Step 154. Binding
Participants: SMAD4:SMAD2, RNF111:SKIL
Compartment: Nucleus
Where:
  RNF111:SKIL = complex of RNF111, SKIL
PMID: 17510063

Step 155. Binding
Participants: SMAD7, RNF111
PMID: 17510063, 14657019

Step 156. Binding
Participants: RNF111, SKIL
PMID: 17510063

Step 157. Binding
Participants: SKI, RNF111
PMID: 17510063

Step 158. Binding
Participants: SMAD7, COPS5
PMID: 14993265

Step 159. Binding
Participants: FOXH1, SMAD4:SMAD2 [Nucleus]
PMID: 12374795

Step 160. Binding
Participants: PARD6A, TGFBR1
PMID: 15761148

Step 161. Binding
Participants: CTNNB1, SMAD7
PMID: 15684397

Step 162. Binding
Participants: SMAD2
PMID: 12374795

Step 163. Binding
Participants: STRAP, EWSR1
PMID: 17108118

Step 164. Binding
Participants: SKIL:SMAD2 [Nucleus], NEDD4L
PMID: 15496141

Step 165. Binding
Participants: NEDD4L, SMAD7
PMID: 19917253, 15496141

Step 166. Binding
Participants: SMAD2, TGFBR2:TGFBR1 [plasma membrane]
Where:
  TGFBR2:TGFBR1 = complex of TGFBR2, TGFBR1
PMID: 9463378

Step 167. Binding
Participants: STRAP
PMID: 10757800

Step 168. Binding
Participants: STK11IP:STK11 [cytoplasm], SMAD4
Where:
  STK11IP:STK11 = complex of STK11IP, STK11
PMID: 11741830

Step 169. Binding
Participants: STK11, STK11IP
PMID: 11741830

Step 170. Binding
Participants: SMAD2, NUP153
PMID: 12191473

Step 171. Binding
Participants: SMAD3, NUP153
PMID: 12917407

Step 172. Binding
Participants: NUP214, SMAD3
PMID: 12917407

Step 173. Binding
Participants: NUP214, SMAD2
PMID: 12191473

Step 174. Transport
Moves between compartments (not named in the source): E2F5
PMID: 11158323

Step 175. Binding
Participants: FZR1, ANAPC10:CDC23:ANAPC1:CDC16:CDC27:ANAPC4 [Nucleus]
Where:
  ANAPC10:CDC23:ANAPC1:CDC16:CDC27:ANAPC4 = complex of ANAPC10, CDC23, ANAPC1, CDC16, CDC27, ANAPC4, ANAPC5, ANAPC2, ANAPC7
PMID: 10500174

Step 176. Binding
Participants: CDC25A, ROCK1
PMID: 14657354

Step 177. Binding
Participants: XPO1, SMURF1
PMID: 12519765

Step 178. Binding
Participants: FZR1, SKIL
PMID: 11691834

Step 179. Binding
Participants: EP300, NCOA1
PMID: 15688032

Step 180. Binding
Participants: PRKAR2A, SMAD3
PMID: 14966294

Step 181. Binding
Participants: SMAD3, PRKAR1B
PMID: 18467503, 14966294

Step 182. Binding
Participants: PRKAR1B, SMAD4
PMID: 18467503, 14966294

Step 183. Binding
Participants: PRKAR2A, SMAD4
PMID: 14966294

Step 184. Binding
Participants: TRAP1, SMAD4
PMID: 11278302

Step 185. Binding
Participants: SMAD7, MAPK14
PMID: 12589052

Step 186. Binding
Participants: SMAD7, TGFBR1
PMID: 9215638, 12717440, 11163210, 14722617

Step 187. Binding
Participants: E2F4, TFDP1
PMID: 7958925

Step 188. Binding
Participants: RBL1, SMAD3
PMID: 12150994

Step 189. Binding
Participants: DAXX, TGFBR2
PMID: 11483955

Step 190. Binding
Participants: NUP214, SMAD4
PMID: 12917407

Step 191. Binding
Participants: SMAD4, CTCF
PMID: 12099698

Step 192. Binding
Participants: SMAD3, CTCF
PMID: 12099698

Step 193. Binding
Participants: JUN, TGIF1
PMID: 11371641

Step 194. Binding
Participants: LEF1, SMAD4
PMID: 10890911

Step 195. Binding
Participants: NFYC, NFYB
PMID: 8754798

Step 196. Binding
Participants: FOXO3A, SMAD3:SMAD2 [Nucleus]
PMID: 15084259

Step 197. Binding
Participants: SMAD4, CTNNB1
PMID: 12000714

Step 198. Binding
Participants: SMAD3, CTNNB1
PMID: 12000714

Step 199. Binding
Participants: FOSB:JUND, SMAD4:SMAD3
Compartment: Nucleus
Where:
  FOSB:JUND = complex of FOSB, JUND
  SMAD4:SMAD3 = complex of SMAD4, SMAD3
PMID: 10942775

Step 200. Binding
Participants: FNTA, TGFBR1
PMID: 8530343

Step 201. Binding
Participants: FKBP1A, TGFBR1
PMID: 10025408

Step 202. Binding
Participants: LEF1, SMAD3
PMID: 10890911

Step 203. Binding
Participants: LEF1, SMAD2
PMID: 10890911

Step 204. Binding
Participants: AR, SMAD3
PMID: 11280774

Step 205. Binding
Participants: RBX1, SMAD3
PMID: 11359933

Step 206. Binding
Participants: SMAD2, TGIF1
PMID: 18511908, 16916642, 10199400

Step 207. Binding
Participants: HDAC1, TGIF1
PMID: 11226163

Step 208. Binding
Participants: SMAD3, CUL1
PMID: 11359933

Step 209. Binding
Participants: ACVRL1, TGFBR2
PMID: 10716993

Step 210. Binding
Participants: ACVRL1, TGFB1
PMID: 10716993

Step 211. Binding
Participants: SMAD7, DVL1
PMID: 12650946

Step 212. Binding
Participants: DVL1, SMAD4
PMID: 12650946

Step 213. Binding
Participants: DVL1, SMAD2
PMID: 15888125

Step 214. Binding
Participants: DVL1, SMAD3
PMID: 15888125

Step 215. Binding
Participants: BTRC, SMAD3
PMID: 11359933

Step 216. Binding
Participants: RBX1, SMAD3
PMID: 11359933

Step 217. Binding
Participants: SKI, SMAD4
PMID: 15107821, 12764135, 12732634, 10485843, 12857746

Step 218. Binding
Participants: EID2, SMAD2
PMID: 14612439

Step 219. Binding
Participants: EID2, SMAD3
PMID: 14612439

Step 220. Binding
Participants: CUL1, SMAD3
PMID: 11359933

Step 221. Binding
Participants: SMAD6, TGFBR1
PMID: 9335505

Step 222. Binding
Participants: RBL2, E2F4
PMID: 11027571, 10830731, 9858615, 12144826

Step 223. Binding
Participants: HDAC1, RBL2
PMID: 10969803, 9858615

Step 224. Binding
Participants: E2F4, TFDP2
PMID: 9144196, 8832394

Step 225. Binding
Participants: RBL2, E2F5:TFDP1 [Nucleus]
Where:
  E2F5:TFDP1 = complex of E2F5, TFDP1
PMID: 7760804

Step 226. Binding
Participants: NFYC, SMAD2
PMID: 12023901

Step 227. Binding
Participants: E2F5, RBL2
PMID: 7760804

Step 228. Binding
Participants: SMAD3, NFYC
PMID: 12023901

Step 229. Binding
Participants: E2F5, TFDP1
PMID: 7760804

Step 230. Binding
Participants: CDC27, SMAD3
PMID: 11691834

Step 231. Binding
Participants: PIK3R2, TGFBR2
PMID: 9435577

Step 232. Binding
Participants: MEF2C, SMAD2
PMID: 11160896

Step 233. Binding
Participants: MEF2A, SMAD2
PMID: 11160896

Step 234. Binding
Participants: ATF2, SMAD4
PMID: 10085140

Step 235. Binding
Participants: SMAD2, SNIP1
PMID: 10887155

Step 236. Binding
Participants: ATF2, SMAD3
PMID: 10085140

Step 237. Binding
Participants: SMAD4, SNIP1
PMID: 10887155

Step 238. Binding
Participants: CITED1, HSPA8
PMID: 10722728

Step 239. Binding
Participants: CITED1, SMAD4
PMID: 9707553

Step 240. Transport
Moves between compartments (not named in the source): KLF10
PMID: 18278048

Step 241. Transport
Moves between compartments (not named in the source): COPS5
PMID: 14993265

Step 242. Transport
Moves between compartments (not named in the source): MAPK3
PMID: 15531510

Step 243. Transport
Moves between compartments (not named in the source): MAPK1
PMID: 15531510

Step 244. Binding
Participants: PPP2R2A, TGFBR1
PMID: 9774674

Step 245. Binding
Participants: SMAD4, EP300
PMID: 9843571

Step 246. Binding
Participants: SKI, SMAD3
PMID: 17469184, 12764135, 10485843, 10811875, 12857746, 19049980

Step 247. Binding
Participants: SKI, SMAD2
PMID: 15107821, 12764135, 12034730, 10485843, 10811875

Step 248. Binding
Participants: ZEB2, SMAD2
PMID: 12743038, 10400677

Step 249. Binding
Participants: SMAD3, ZEB2
PMID: 12743038, 10400677

Step 250. Binding
Participants: SMAD4, JUN
PMID: 10220381

Step 251. Binding
Participants: SMAD3, JUND
PMID: 10220381

Step 252. Binding
Participants: SMAD4, JUND
PMID: 10220381

Step 253. Binding
Participants: JUNB, SMAD4
PMID: 10220381

Step 254. Binding
Participants: JUNB, SMAD3
PMID: 11402315, 15084595, 11423983, 10220381

Step 255. Binding
Participants: E2F5, SMAD3
PMID: 12150994

Step 256. Binding
Participants: E2F4, SMAD3
PMID: 12150994

Step 257. Binding
Participants: CCNB2:CDC2 (CDK1) [cytoplasm], TGFBR2
Where:
  CCNB2:CDC2 (CDK1) = complex of CCNB2, CDC2 (CDK1)
PMID: 9926943

Step 258. Binding
Participants: CCNB2, TGFBR2
PMID: 9926943

Step 259. Binding
Participants: RUNX2, SMAD3
PMID: 10531362, 15084595, 10962029

Step 260. Binding
Participants: MYC, SMAD3
PMID: 11804592, 16785237

Step 261. Binding
Participants: MYC, SMAD2
PMID: 11804592

Step 262. Binding
Participants: SMAD4:SMAD3 [Nucleus], FOS
PMID: 9732876

Step 263. Binding
Participants: FOXH1, SMAD2
PMID: 12374795, 9702198, 9858566

Step 264. Binding
Participants: FOS, JUN
PMID: 9732876

Step 265. Binding
Participants: SMAD3, FOS
PMID: 9732876

Step 266. Binding
Participants: TP53, SMAD2
PMID: 12732139

Step 267. Binding
Participants: SMAD3, JUN
PMID: 10995748, 10871633, 11402315, 10220381, 9732876

Step 268. Binding
Participants: E2F5, SMAD3
PMID: 12150994

Step 269. Binding
Participants: SMAD3, E2F4
PMID: 12150994

Step 270. Binding
Participants: HNF4A, SMAD4
PMID: 12631740

Step 271. Binding
Participants: HNF4A, SMAD3
PMID: 12631740

Step 272. Binding
Participants: SP1, SMAD2
PMID: 15339794, 11013220, 10878024

Step 273. Binding
Participants: SP1, SMAD4
PMID: 11013220, 16714330, 11114293, 10878024, 15242331, 15339794

Step 274. Transport
Moves between compartments (not named in the source): MAPK14
PMID: 16219695

Step 275. Binding
Participants: SP1, SMAD3
PMID: 19076057, 16319104, 16714330, 11114293, 10878024, 15242331, 15339794

Step 276. Binding
Participants: HOXA9, SMAD4
PMID: 11042172

Step 277. Binding
Participants: SMAD7, STAMBPL1
PMID: 14728725

Step 278. Transport
NEDD4L:SMAD7 [Nucleus] => NEDD4L:SMAD7 [cytoplasm]
Where:
  NEDD4L:SMAD7 = complex of NEDD4L, SMAD7
PMID: 15496141

Step 279. Binding
Participants: TGFBR1:TGFBR2 [cytoplasm], EIF3I
PMID: 7566156

Step 280. Binding
Participants: AP2B1, TGFBR1
PMID: 12429842

Step 281. Binding
Participants: AP2B1, TGFBR2
PMID: 12429842

Step 282. Binding
Participants: SMAD3, SMAD4
PMID: 12794086, 12374795, 9311995, 12857746, 10504488, 19768112

Step 283. Binding
Participants: SMAD2, SMAD4
PMID: 12794086, 9346966, 12732634, 9311995, 12621041, 18783722, 18511908, 9346908, 10504488

Step 284. Binding
Participants: TGFBR1, SMAD3
PMID: 9311995, 8774881, 14512875

Step 285. Binding
Participants: STRAP, SMAD3
PMID: 10757800

Step 286. Binding
Participants: STRAP, SMAD2
PMID: 10757800

Step 287. Binding
Participants: STRAP, SMAD6
PMID: 10757800

Step 288. Binding
Participants: SMAD7, STRAP
PMID: 10757800

Step 289. Binding
Participants: SUMO1, SMAD4
PMID: 12740389

Step 290. Binding
Participants: SMAD4:SMAD2 [Nucleus], WWTR1
PMID: 18568018

Step 291. Binding
Participants: WWTR1, MED15
PMID: 18568018

Step 292. Binding
Participants: DAB2, SMAD3
PMID: 11387212

Step 293. Binding
Participants: DAB2, SMAD2
PMID: 11387212

Step 294. Binding
Participants: SMAD3, ZFYVE9
PMID: 9865696

Step 295. Binding
Participants: EP300:SMAD3, SKIL:SKI
Where:
  EP300:SMAD3 = complex of EP300, SMAD3
  SKIL:SKI = complex of SKIL, SKI
PMID: 17469184

Step 296. Binding
Participants: SKIL:SKI, SMAD3
PMID: 17469184

Step 297. Binding
Participants: SMAD3:SMAD4, SKIL
PMID: 17469184

Step 298. Binding
Participants: SKI:SMAD4, SMAD3
Where:
  SKI:SMAD4 = complex of SKI, SMAD4
PMID: 17469184

Step 299. Binding
Participants: UBE2I, SMAD4
PMID: 12621041

Step 300. Binding
Participants: TGFBR1:SMAD7, STRAP
Where:
  TGFBR1:SMAD7 = complex of TGFBR1, SMAD7
PMID: 9856985

Step 301. Binding
Participants: TGFBR1:TGFBR2 [cytoplasm], DAB2
PMID: 11387212

Step 302. Binding
Participants: FOXO3A, SMAD4
PMID: 15084259

Step 303. Binding
Participants: KAT2B, SMAD2
PMID: 11058129

Step 304. Binding
Participants: KAT2B, SMAD3
PMID: 11058129

Step 305. Binding
Participants: SMAD7, SMURF2
PMID: 16061177, 14722617

Step 306. Binding
Participants: YAP1, SMAD7
PMID: 12118366

Step 307. Binding
Participants: OLIG1, SMAD3:SMAD4
PMID: 18923419

Step 308. Binding
Participants: OLIG1, SMAD3
PMID: 18923419

Step 309. Binding
Participants: CCND1, CDKN1A
PMID: 7777546

Step 310. Binding
Participants: RUNX3:SMAD4, SMAD3
Where:
  RUNX3:SMAD4 = complex of RUNX3, SMAD4
PMID: 10531362

Step 311. Binding
Participants: SMAD2:SKIL, WWP1
Where:
  SMAD2:SKIL = complex of SMAD2, SKIL
PMID: 15221015

Step 312. Binding
Participants: SMAD7, SMURF1
PMID: 11278251

Step 313. Binding
Participants: SMAD4:SMAD3 [Nucleus], WWTR1
PMID: 18568018

Step 314. Binding
Participants: SNX6, TGFBR2
PMID: 11279102

Step 315. Binding
Participants: SMAD2:SKIL, SMURF2
PMID: 15221015

Step 316. Binding
Participants: WWP1, TGFBR1:SMURF1:SMAD7:SMURF2:TGFBR2
Where:
  TGFBR1:SMURF1:SMAD7:SMURF2:TGFBR2 = complex of TGFBR1, SMURF1, SMAD7, SMURF2, TGFBR2
PMID: 15221015

Step 317. Binding
Participants: ITCH, SMAD7
PMID: 15946939

Step 318. Binding
Participants: SMAD3:SMAD4 [cytoplasm], WWTR1
PMID: 18568018

Step 319. Binding
Participants: SMAD2:SMAD4 [cytoplasm], WWTR1
PMID: 18568018

Step 320. Binding
Participants: PARD6A, SMURF1
PMID: 15761148

Step 321. Binding
Participants: VPS39, SMAD4
PMID: 12941698

Step 322. Binding
Participants: VPS39, TGFBR2
PMID: 12941698

Step 323. Binding
Participants: RHOA, CAV1
PMID: 18434385

Step 324. Binding
Participants: SMAD4:SMAD3 [Nucleus], SP1
PMID: 16714330

Step 325. Binding
Participants: CREBBP, SMAD3
PMID: 9679056

Step 326. Binding
Participants: VPS39, TGFBR1
PMID: 12941698

Step 327. Binding
Participants: PJA1, SPTBN1
PMID: 16247473

Step 328. Binding
Participants: SPTBN1, SMAD3
PMID: 12543979

Step 329. Binding
Participants: SPTBN1, SMAD4
PMID: 12543979

Step 330. Binding
Participants: SMAD3:ZFYVE9 [cytoplasm], PML
Where:
  SMAD3:ZFYVE9 = complex of SMAD3, ZFYVE9
PMID: 15356634

Step 331. Binding
Participants: PML, SMAD2:ZFYVE9 [cytoplasm]
Where:
  SMAD2:ZFYVE9 = complex of SMAD2, ZFYVE9
PMID: 15356634

Step 332. Binding
Participants: HGS, SMAD2:ZFYVE9 [cytoplasm]
PMID: 11094085

Step 333. Binding
Participants: ZFYVE16, TGFBR1
PMID: 17272273

Step 334. Binding
Participants: ZFYVE16, SMAD4
PMID: 17272273

Step 335. Binding
Participants: STRAP, PDPK1
PMID: 16251192

Step 336. Binding
Participants: PPM1A, SMAD2
PMID: 16751101

Step 337. Binding
Participants: XPO4, SMAD3
PMID: 16449645

Step 338. Binding
Participants: SMAD2, STAMBPL1
PMID: 14728725

Step 339. Binding
Participants: HDAC1:TGIF1 [Nucleus], SMAD2
Where:
  HDAC1:TGIF1 = complex of HDAC1, TGIF1
PMID: 10199400

Step 340. Binding
Participants: TGIF1:FOXH1 [Nucleus], SMAD2
Where:
  TGIF1:FOXH1 = complex of TGIF1, FOXH1
PMID: 10199400

Step 341. Binding
Participants: NME1, STRAP
PMID: 17314099

Step 342. Binding
Participants: SMAD7, PDPK1
PMID: 17327236

Step 343. Binding
Participants: SMAD4, PDPK1
PMID: 17327236

Step 344. Binding
Participants: SMAD3, PDPK1
PMID: 17327236

Step 345. Binding
Participants: SMAD2, PDPK1
PMID: 17327236

Step 346. Binding
Participants: DAB2, MAP3K7
PMID: 15894542

Step 347. Binding
Participants: JUN, TGIF1:SMAD2 [Nucleus]
Where:
  TGIF1:SMAD2 = complex of TGIF1, SMAD2
PMID: 11371641

Step 348. Binding
Participants: SMAD7, MAP2K6
PMID: 12589052

Step 349. Binding
Participants: SMAD7, MAP2K3
PMID: 12589052

Step 350. Binding
Participants: SMAD4, DCP1A
PMID: 11836524

Step 351. Binding
Participants: ZFYVE9, TGFBR2
PMID: 12717440, 9865696

Step 352. Binding
Participants: TGFBR1, ZFYVE9
PMID: 9865696

Step 353. Binding
Participants: TP53, SMAD3
PMID: 12732139

Step 354. Binding
Participants: SMAD2, ZFYVE9
PMID: 9865696, 15613484

Step 355. Binding
Participants: TP73, SMAD3
PMID: 12732139

Step 356. Binding
Participants: TP73, SMAD2
PMID: 12732139

Step 357. Binding
Participants: FOXO4, SMAD4
PMID: 15084259

Step 358. Binding
Participants: FOXO4, SMAD3
PMID: 15084259

Step 359. Binding
Participants: SMAD4, FOXO1A
PMID: 15084259

Step 360. Binding
Participants: SMAD3, FOXO1A
PMID: 15084259

Step 361. Binding
Participants: SMAD4, COPS5
PMID: 11818334

Step 362. Binding
Participants: SMAD2, SMAD3
PMID: 9311995

Step 363. Binding
Participants: AXIN1, SMAD3
PMID: 16601693, 11438668

Step 364. Binding
Participants: AXIN1, SMAD2
PMID: 11438668

Step 365. Binding
Participants: SMAD3:AXIN1 [cytoplasm], TGFBR1
Where:
  SMAD3:AXIN1 = complex of SMAD3, AXIN1
PMID: 11438668

Step 366. Binding
Participants: DCP1A, SMAD4
PMID: 11836524

Step 367. Binding
Participants: CREBBP, SNIP1
PMID: 10887155

Step 368. Binding
Participants: CITED1, CREBBP
PMID: 10722728

Step 369. Binding
Participants: ZEB1, SMAD3
PMID: 12743038, 20514018

Step 370. Binding
Participants: ZEB1, SMAD2
PMID: 12743038

Step 371. Binding
Participants: TGFB1, TGFBR2
PMID: 12729750, 1333888, 11382746, 7744874

Step 372. Binding
Participants: SMAD3, RUNX3
PMID: 10531362

Step 373. Binding
Participants: RUNX1, SMAD3
PMID: 10531362

Step 374. Binding
Participants: SAMD3, SMAD4:RUNX2 [cytoplasm]
Where:
  SMAD4:RUNX2 = complex of SMAD4, RUNX2
PMID: 10531362

Step 375. Binding
Participants: SMAD2, SMAD4:RUNX2 [cytoplasm]
PMID: 10531362

Step 376. Binding
Participants: EP300, SNIP1
PMID: 10887155

Step 377. Binding
Participants: SMAD7, EP300
PMID: 12408818

Step 378. Binding
Participants: TGFBR3, GIPC1
PMID: 11546783

Step 379. Binding
Participants: EP300, SMAD3
PMID: 11359933, 9843571, 17469184, 9679056, 16319104, 11919190, 15133024

Step 380. Binding
Participants: EP300, SMAD2
PMID: 10199400

Step 381. Binding
Participants: CITED1, EP300
PMID: 10722728

Step 382. Binding
Participants: SNX6, TGFBR1
PMID: 11279102

Step 383. Binding
Participants: SNX6
PMID: 11279102

Step 384. Binding
Participants: MAP3K7IP1 (TAB1), MAP3K7
PMID: 12859960

Step 385. Binding
Participants: SMAD7, MAP3K7
PMID: 12589052

Step 386. Binding
Participants: CDC16, SMAD3
PMID: 11691834

Step 387. Binding
Participants: CDC16, SMAD2
PMID: 11691834

Step 388. Binding
Participants: CDC16, SKIL
PMID: 11691834

Step 389. Binding
Participants: SMAD7, PARD3
PMID: 12650946

Step 390. Binding
Participants: CDC27, SMAD2
PMID: 11691834

Step 391. Binding
Participants: CDC27, SKIL
PMID: 11691834

Step 392. Binding
Participants: SNW1, SMAD3
PMID: 11278756

Step 393. Binding
Participants: SNW1, SMAD2
PMID: 11278756

Step 394. Binding
Participants: EID2, SMAD4
PMID: 14612439

Step 395. Transport
ANAPC10:CDC16:ANAPC5:ANAPC7:ANAPC2:CDC27 [cytoplasm] => ANAPC10:CDC23:ANAPC1:CDC16:CDC27:ANAPC4 [Nucleus]
Where:
  ANAPC10:CDC16:ANAPC5:ANAPC7:ANAPC2:CDC27 = complex of ANAPC10, CDC16, ANAPC5, ANAPC7, ANAPC2, CDC27, CDC23, ANAPC1, ANAPC4
PMID: 10500174

Step 396. Binding
Participants: PARD3, SMAD3
PMID: 12650946

Step 397. Binding
Participants: PARD3, SMAD4
PMID: 12650946

Step 398. Binding
Participants: SMAD2, PARD3
PMID: 12650946

Step 399. Binding
Participants: RB1, E2F4
PMID: 11027571

Step 400. Binding
Participants: ERBB2IP (ERBIN), SMAD4
PMID: 12650946

Step 401. Binding
Participants: ERBB2IP (ERBIN), SMAD3
PMID: 12650946

Step 402. Binding
Participants: SMAD2, ERBB2IP (ERBIN)
PMID: 12650946

Step 403. Binding
Participants: SMAD7, ERBB2IP (ERBIN)
PMID: 12650946

Step 404. Phosphorylation
PARD6A => PARD6A {O-phospho-L-serine at 345} [plasma membrane]
Enzyme or catalyst: TGFBR2
PMID: 15761148

Step 405. Phosphorylation
MAP3K7 => MAP3K7 {O-phospho-L-threonine at 187, O-phospho-L-threonine at 184}
Enzyme or catalyst: MAP3K7
PMID: 18586026

Step 406. Phosphorylation
MTOR => MTOR {O-phospho-L-serine at 2448}

Step 407. Phosphorylation
MAP2K1 => MAP2K1 {O-phospho-L-serine at 218}

Step 408. Phosphorylation
MAPK14 => MAPK14 {phosphorylated}
Enzyme or catalyst: MAP2K6
PMID: 8622669

Step 409. Ubiquitination
MAP3K7 => MAP3K7 {ubiquitinated lysine at 63} [cytoplasm]

Step 410. Sumoylation
SMAD4 => SMAD4 {other modification}
Enzyme or catalyst: PIAS2
PMID: 14514699

Step 411. Ubiquitination
SMAD4 => SMAD4 {ubiquitinated lysine at 507}

Step 412. Phosphorylation
JUN => JUN {O-phospho-L-serine at 73} [cytoplasm]
Enzyme or catalyst: MAPK8
PMID: 10064600

Step 413. Phosphorylation
SMAD3 => SMAD3 {O-phospho-L-serine at 418} [Nucleus]
Enzyme or catalyst: CSNK1G2
PMID: 18794808

Step 414. Phosphorylation
GSK3B => GSK3B {O-phospho-L-serine at 9}

Step 415. Ubiquitination
TGFBR1 => TGFBR1 {ubiquitinated lysine}
Enzyme or catalyst: SMURF1
PMID: 11278251

Step 416. Phosphorylation
MEF2C => MEF2C {O-phospho-L-threonine at 293, O-phospho-L-threonine at 300, O-phospho-L-serine at 387}
Enzyme or catalyst: MAPK14
PMID: 9069290

Step 417. Phosphorylation
SMAD2 => SMAD2 {O-phospho-L-serine at 240}
Enzyme or catalyst: CAMK2D:CAMK2G:CAMK2A:CAMK2B
Where:
  CAMK2D:CAMK2G:CAMK2A:CAMK2B = complex of CAMK2D, CAMK2G, CAMK2A, CAMK2B
PMID: 11027280

Step 418. Acetylation
SMAD2 => SMAD2 {acetylated residue} [Nucleus]
Enzyme or catalyst: EP300
PMID: 17074756

Step 419. Phosphorylation
MAPK14 => MAPK14 {phosphorylated} [cytoplasm]
Enzyme or catalyst: MAP3K7
PMID: 12589052

Step 420. Ubiquitination
SKIL => SKIL {ubiquitinated lysine}
Enzyme or catalyst: SMURF2
PMID: 15221015

Step 421. Phosphorylation
DYNLRB2 => DYNLRB2 {phosphorylated}
Enzyme or catalyst: TGFBR2
PMID: 19711352

Step 422. Ubiquitination
SKIL => SKIL {ubiquitinated lysine at 449, ubiquitinated lysine at 446, ubiquitinated lysine at 440} [cytoplasm]
Enzyme or catalyst: UBE2D1:UBE2D2:UBE2D3 [cytoplasm]
Where:
  UBE2D1:UBE2D2:UBE2D3 = complex of UBE2D1, UBE2D2, UBE2D3
PMID: 11691834

Step 423. Ubiquitination
SKI => SKI {ubiquitinated lysine} [Nucleus]
Enzyme or catalyst: RNF111
PMID: 17510063

Step 424. Acetylation
SMAD2 => SMAD2 {acetylated residue} [Nucleus]
Enzyme or catalyst: KAT2B
PMID: 17074756

Step 425. Phosphorylation
TGFBR3 => TGFBR3 {O-phospho-L-threonine at 843} [Intracellular vesicle]
Enzyme or catalyst: TGFBR2
PMID: 12958365, 11323414

Step 426. Phosphorylation
CD44 => CD44 {phosphorylated} [plasma membrane]
Enzyme or catalyst: TGFBR1
PMID: 12145287

Step 427. Phosphorylation
IKBKB => IKBKB {phosphorylated}

Step 428. Phosphorylation
RPS6KA5 => RPS6KA5 {O-phospho-L-serine at 360, O-phospho-L-threonine at 581}
Enzyme or catalyst: MAPK14
PMID: 15133024

Step 429. Sumoylation
SMAD4 => SMAD4 {other modification}
Enzyme or catalyst: PIAS1
PMID: 14514699

Step 430. Phosphorylation
RAF1 => RAF1 {phosphorylated} [cytoplasm]

Step 431. Phosphorylation
EIF4EBP1 => EIF4EBP1 {O-phospho-L-serine at 65}

Step 432. Phosphorylation
CTNNA2 => CTNNA2 {phosphorylated}

Step 433. Ubiquitination
RHOA => RHOA {ubiquitinated lysine} [cytoplasm]
Enzyme or catalyst: SMURF1
PMID: 15761148

Step 434. Phosphorylation
MAPK14 => MAPK14 {O4'-phospho-L-tyrosine at 182, O-phospho-L-threonine at 180} [Nucleus]

Step 435. Phosphorylation
SMAD3 => SMAD3 {phosphorylated}

Step 436. Phosphorylation
CHUK => CHUK {O-phospho-L-serine at 180} [cytoplasm]

Step 437. Phosphorylation
TGFBR1 => TGFBR1 {phosphorylated}
Enzyme or catalyst: TGFBR2
PMID: 7878020, 9722540, 8047140

Step 438. Phosphorylation
NFKB1 => NFKB1 {phosphorylated}

Step 439. Ubiquitination
SMAD2 => SMAD2 {ubiquitinated lysine} [Nucleus]
Enzyme or catalyst: NEDD4L
PMID: 15496141

Step 440. Phosphorylation
MAP2K2 => MAP2K2 {phosphorylated}

Step 441. Acetylation
SMAD2 => SMAD2 {acetylated residue} [Nucleus]
Enzyme or catalyst: CREBBP
PMID: 17074756

Step 442. Ubiquitination
TGFBR1 => TGFBR1 {ubiquitinated lysine} [plasma membrane]
Enzyme or catalyst: SMURF1
PMID: 15221015

Step 443. Ubiquitination
TGFBR1 => TGFBR1 {ubiquitinated lysine}
Enzyme or catalyst: NEDD4L
PMID: 15496141

Step 444. Ubiquitination
SMURF2 => SMURF2 {ubiquitinated lysine} [cytoplasm]
Enzyme or catalyst: SMURF2
PMID: 16061177

Step 445. Ubiquitination
PJA1 => PJA1 {ubiquitinated lysine} [cytoplasm]
Enzyme or catalyst: PJA1
PMID: 16247473

Step 446. Ubiquitination
SKIL => SKIL {ubiquitinated lysine} [Nucleus]
Enzyme or catalyst: RNF111
PMID: 17510063

Step 447. Acetylation
SMAD3 => SMAD3 {acetylated residue} [Nucleus]
Enzyme or catalyst: CREBBP
PMID: 17074756

Step 448. Phosphorylation
PTK2 => PTK2 {phosphorylated} [cytoplasm]

Step 449. Phosphorylation
CDK1 => CDK1 {O-phospho-L-threonine at 14, O-phospho-L-threonine at 161} [cytoplasm]
Enzyme or catalyst: TGFBR2
PMID: 9926943

Step 450. Phosphorylation
MAP3K7 => MAP3K7 {phosphorylated} [cytoplasm]

Step 451. Phosphorylation
MAPK8 => MAPK8 {phosphorylated}

Step 452. Phosphorylation
PPP2R2A => PPP2R2A {phosphorylated} [Cell surface]
Enzyme or catalyst: TGFBR1
PMID: 9774674

Step 453. Phosphorylation
SHC1 => SHC1 {phosphorylated} [cytoplasm]
Enzyme or catalyst: TGFBR1
PMID: 17673906

Step 454. Phosphorylation
FNTA => FNTA {phosphorylated}
Enzyme or catalyst: TGFBR1
PMID: 8530343

Step 455. Ubiquitination
SPTBN1 => SPTBN1 {ubiquitinated lysine} [cytoplasm]
Enzyme or catalyst: PJA1
PMID: 16247473

Step 456. Phosphorylation
ENG => ENG {phosphorylated}
Enzyme or catalyst: TGFBR2
PMID: 12015308

Step 457. Ubiquitination
SMAD7 => SMAD7 {ubiquitinated lysine}
Enzyme or catalyst: SMURF1
PMID: 11278251, 14657019

Step 458. Phosphorylation
AKT1 => AKT1 {O-phospho-L-serine at 473} [cytoplasm]

Step 459. Phosphorylation
MAPK1 => MAPK1 {O4'-phospho-L-tyrosine at 187, O-phospho-L-threonine at 185} [cytoplasm]

Step 460. Phosphorylation
PXN => PXN {phosphorylated} [cytoplasm]

Step 461. Acetylation
SMAD3 => SMAD3 {acetylated residue} [Nucleus]
Enzyme or catalyst: EP300
PMID: 17074756

Step 462. Ubiquitination
SMAD7 => SMAD7 {ubiquitinated lysine} [cytoplasm]
Enzyme or catalyst: ITCH
PMID: 15946939

Step 463. Ubiquitination
TRAF6 => TRAF6 {ubiquitinated lysine at 67} [cytoplasm]

Step 464. Phosphorylation
TGFBR2 => TGFBR2 {O-phospho-L-serine at 416, O-phospho-L-serine at 213, O4'-phospho-L-tyrosine at 424, O4'-phospho-L-tyrosine at 336, O4'-phospho-L-tyrosine at 259, O-phospho-L-serine at 409} [plasma membrane]
Enzyme or catalyst: TGFBR2
PMID: 7878020, 9169454, 9155023, 11323414

Step 465. Phosphorylation
BCAR1 => BCAR1 {phosphorylated} [cytoplasm]

Step 466. Ubiquitination
SMAD7 => SMAD7 {ubiquitinated lysine} [Nucleus]
Enzyme or catalyst: RNF111
PMID: 14657019

Step 467. Phosphorylation
RPS6KB1 => RPS6KB1 {O-phospho-L-threonine at 390}

Step 468. Phosphorylation
TGFBR2 => TGFBR2 {O4'-phospho-L-tyrosine at 284}
Enzyme or catalyst: SRC
PMID: 16859511, 17440088

Step 469. Phosphorylation
MAPK14 => MAPK14 {phosphorylated} [cytoplasm]
Enzyme or catalyst: MAP2K3
PMID: 8622669

Step 470. Phosphorylation
ENG => ENG {phosphorylated}
Enzyme or catalyst: TGFBR1
PMID: 12015308

Step 471. Phosphorylation
CTNNA1 => CTNNA1 {phosphorylated}

Step 472. Ubiquitination
SMAD4 => SMAD4 {ubiquitinated lysine}
Enzyme or catalyst: BTRC
PMID: 14988407

Step 473. Phosphorylation
SPTBN1 => SPTBN1 {phosphorylated} [cytoplasm]

Step 474. Phosphorylation
EIF3S2 (EIF3I) => EIF3S2 (EIF3I) {phosphorylated}
Enzyme or catalyst: TGFBR2
PMID: 7566156

Step 475. Phosphorylation
CDC27 => CDC27 {phosphorylated} [Nucleus]

Step 476. Ubiquitination
KLF10 => KLF10 {ubiquitinated lysine}
Enzyme or catalyst: ITCH
PMID: 18278048

Step 477. Phosphorylation
NFKBIA => NFKBIA {O-phospho-L-serine at 32}

Step 478. Phosphorylation
MAPK3 => MAPK3 {O-phospho-L-threonine at 202, O4'-phospho-L-tyrosine at 204} [cytoplasm]

Genes (220): ACVRL1, AKT1, ANAPC1, ANAPC10, ANAPC2, ANAPC4, ANAPC5, ANAPC7, AP2B1, AR, ARRB2, ATF2, ATF3, AXIN1, AXIN2, BCAR1, BRCA1, BTRC, CAMK2A, CAMK2B, CAMK2D, CAMK2G, CAV1, CCNB2, CCND1, CCNE1, CD44, CDC16, CDC23, CDC25A, CDC27, CDK1, CDK2, CDK4, CDK6, CDKN1A, CHUK, CITED1, COPS5, CREBBP, CRK, CSNK1G2, CTCF, CTNNA1, CTNNA2, CTNNB1, CUL1, DAB2, DAXX, DCP1A, DDX5, DVL1, DYNC1I1, DYNLRB1, DYNLRB2, E2F4, E2F5, EID2, EIF3I, EIF4EBP1, ENG, EP300, ERBIN, ESR1, ETS1, EWSR1, FKBP1A, FNTA, FOS, FOSB, FOXG1, FOXH1, FOXO1, FOXO3, FOXO4, FZR1, GIPC1, GRB2, GSK3B, HDAC1, HGS, HNF4A, HOXA9, HSPA8, IKBKB, ING2, IRF2BP1, ITCH, ITGB1, ITGB3, JUN, JUNB, JUND, KAT2B, KLF10, KPNB1, LEF1, MAP2K1, MAP2K2, MAP2K3, MAP2K6, MAP3K7, MAP4K1, MAPK1, MAPK14, MAPK3, MAPK8, MED15, MEF2A, MEF2C, MTOR, MYC, NCOA1, NEDD4L, NFKB1, NFKBIA, NFYA, NFYB, NFYC, NME1, NUP153, NUP214, OLIG1, PARD3, PARD6A, PDK1, PDPK1, PIAS1, PIAS2, PIK3CA, PIK3R1, PIK3R2, PJA1, PML, PPM1A, PPP1CC, PPP1R15A, PPP2CA, PPP2R1A, PPP2R2A, PRKAR1B, PRKAR2A, PTK2, PXN, RAF1, RB1, RBL1, RBL2, RBX1, RHOA, RNF111, ROCK1, RPS6KA5, RPS6KB1, RUNX1, RUNX2, RUNX3, SAMD3, SDC2, SHC1, SIK1, SKI, SKIL, SKP1, SMAD2, SMAD3, SMAD4, SMAD6, SMAD7, SMURF1, SMURF2, SNIP1, SNW1, SNX1, SNX2, SNX4, SNX6, SOS1, SOX9, SP1, SPARC, SPTBN1, SRC, STAMBPL1, STK11, STK11IP, STRAP, SUMO1, TAB1, TCF4, TFDP1, TFDP2, TGFB1, TGFB2, TGFB3, TGFBR1, TGFBR2, TGFBR3, TGIF1, TP53, TP73, TRAF6, TRAP1, TRIM33, UBE2D1, UBE2D2, UBE2D3, UBE2I, UCHL5, VDR, VPS39, WWP1, WWTR1, XPO1, XPO4, YAP1, ZEB1, ZEB2, ZFYVE16, ZFYVE9
Mus musculus genes: TGFBR